Source: MetaCyc pathway diagram

Processes:
1. chorismate <=> prephenate
   catalysed by: chorismate mutase; AroH (inhibited by prephenate); chorismate mutase [chloroplast] (needs or is activated by trp [chloroplast]) (inhibited by tyr [chloroplast], phe [chloroplast]); PheA (inhibited by citrate, prephenate, 2,4,6-trinitrobenzene sulfonate, (S)-2-hydroxyglutarate, phe); TyrA (inhibited by tyr, prephenate); AroA (inhibited by prephenate)
2. glu + prephenate => L-arogenate + 2-oxoglutarate
   catalysed by: prephenate aminotransferase
3. NAD+ + L-arogenate => tyr + NADH + CO2
   catalysed by: arogenate dehydrogenase (inhibited by tyr)

This is the pathway L-tyrosine biosynthesis III

Identifier: PWY-6120
